VHL Inactivation in Renal Cell Carcinoma: Implications for Diagnosis, Prognosis, and Treatment
VHL Inactivation in Renal Cell Carcinoma: Implications for Diagnosis, Prognosis, and Treatment. W. Kimryn Rathmell, et al. Expert Rev Anticancer Ther. ;8(1):63-73. PMC2873028, Figure 4

Multiple strategies are currently being employed and explored to inhibit the pathological activation of this pathway. Red X indicates a strategy discussed in the review as a potential or actively used approach for treating patients with disease caused as a result of VHL loss or aberrant HIF activation. These include: inhibition of mTOR, preventing protein synthesis of HIF, inhibition of HSP90, an important chaperone involved in HIF stability during cytoplasmic/nuclear shuttling, inhibition of cell growth in cells lacking VHL, inhibition of HIF interaction with transcriptional cofactors p300 and CBP, direct inhibition of targets of HIF activation, and inhibition of signaling receptors activated downstream of HIF transcriptional activation.
